Pathway figure: Role of PDEs in signal termination of PKA-mediated cAMP pathway: The cAMP-PKA signaling pathway can be divided into Activation and Termination phases
Paper: Active Site Coupling in PDE:PKA Complexes Promotes Resetting of Mammalian cAMP Signaling. Srinath Krishnamurthy, et al. Biophys J. 2014 Sep 16;107(6):1426-1440. PMC4167538, F1
Possible Homo sapiens genes, matched automatically to the figure's text: PDE3B, ENG, PDE11A, PRKACB, PDE6A, PRKAR2B, PDE4C, PDE10A, PDE7B, PDE1A, PDE6C, PRKACA, PDE8A, PDE4A, PDE4B, PRKAR1A, PDE2A, PDE4D, PDE9A, PDE8B, PRKAR1B, PDE7A, PDE3A, PRKACG, PDE1C, PDE6B, PRKAR2A, PDE1B

Caption: Role of PDEs in signal termination of PKA-mediated cAMP pathway: The cAMP-PKA signaling pathway can be divided into Activation and Termination phases. Activation phase: In the presence of cAMP (yellow) and a kinase substrate (orange), the inactive PKA holoenzyme dissociates to yield the cAMP-bound PKA R-subunit (blue) and the active PKA C-subunit (purple). Termination phase: The role of PDEs in cAMP signal termination was demonstrated with the PDE, RegA (). PDEs (green) mediate direct interactions with PKA R-subunit to hydrolyze cAMP bound to both CNB domains of PKAR. The resulting cAMP-free (apo) PKAR (green) is primed for reassociation with PKA C-subunit to form the inactive PKA holoenzyme. How PDEs interact with the R-subunit (RIα isoform) and catalyze hydrolysis of cAMP bound to the R-subunit to 5′AMP is unknown and a focus of this study (highlighted in red). We hypothesize that PDEs bind cAMP-bound RIα more tightly (ternary complex) than cAMP-free RIα (end-state complex). Space-filling models based on coordinates of structures of the different proteins are indicated. C-subunit (PDB:1ATP), R-subunit (cAMP-bound PKA RIα(113–379) (PDB:1RGS)), and RIα(91–379):C complex (PDB:2QCS). Only the monomeric deletion fragment of PKA RIα (residues 113—379) is shown. Apo RIα (green) is modeled on the structure of RIα (91–379) bound to PKA C-subunit (PDB:2QCS).
